Pathway figure: Wnt signaling pathway plays a crucial role in modulating the immune microenvironment of tumors
Paper: Wnt signaling pathways in biology and disease: mechanisms and therapeutic advances. Chen Xue, et al. Signal Transduct Target Ther. 2025;10(NA). PMC11968978, F6
Automatic matches of the figure's words to Homo sapiens gene names (unchecked): IDO1, LRP5, LRP6, IGFBP1, CCL4, FOXP3

Caption: The Wnt signaling pathway plays a crucial role in modulating the immune microenvironment of tumors. Wnt activation suppresses the secretion of CCL4 and reduces the infiltration and activation of dendritic cells in tumor cells. Regulatory destruction complexes play a vital role in maintaining immunological tolerance by aiding in the development of regulatory T cells and fostering T cell unresponsiveness or apoptosis. Furthermore, Wnt signaling plays a vital role in modulating the equilibrium among various macrophage phenotypes. DC dendritic cell, IDO1 Indoleamine 2,3-dioxygenase 1, TGF Transforming growth factor, CCL4 C-C motif chemokine ligand 4, IL Interleukin. Image created with BioRender (https://biorender.com/)
